a [HypC/HypD dimer]-Fe-CO2 (cpd48781) in ModelSEED biochemistry

formula CH2FeO2R2S2, charge 2; SMILES *[SH]~[Fe+2](~[SH]*)~[C](=O)=O

MetaCyc HypCD-Dimer-Fe-CO2

Formed in:
- [HypC dimer]-Fe-CO2 + a HypD [NiFe]-hydrogenase maturation protein <=> a HypC [NiFe]-hydrogenase maturation protein + a [HypC/HypD dimer]-Fe-CO2 (rxn57993)
Consumed in:
- ATP + 2 RH + a [HypC/HypD dimer]-Fe-CO2 <=> ADP + Phosphate + H+ + 2 Acceptor + [HypC/HypD dimer]-Fe-CO (rxn57372)